AT2G04560, probable lipid-A-disaccharide synthase (Arabidopsis thaliana)
============================================================

Lipid-related gene in the LIPID MAPS Proteome Database (LMP010994). Gene ID 814998. UniProt W8Q740.

Synonyms: T1O3.3; T1O3_3
Alternate names: probable lipid-A-disaccharide synthase
EC Number: 2.4.1.182
KEGG pathways: Metabolic pathways
GO function: lipid-A-disaccharide synthase activity (IMP)
GO process: lipid A biosynthetic process (IEA); lipid X metabolic process (IMP)
GO component: mitochondrion (IMP)
Domains: Glycosyl transferase, family 19